Organism: Homo sapiens
Source: CORUM
Cell line: HeLa cells
Purification: anti tag coimmunoprecipitation
Reference: PMID 17008324

Subunits (5):
- PHB2 (prohibitin 2): Prohibitin-2
- PHB1 (prohibitin 1): Prohibitin 1
- HAX1 (HCLS1 associated protein X-1): HCLS1-associated protein X-1
- VDAC2 (voltage dependent anion channel 2): Voltage-dependent anion-selective channel protein 2
- SLC25A5 (solute carrier family 25 member 5): ADP/ATP translocase 2

Complex: prohibitin 2 complex, mitochondrial
Human PHB2 has pleiotropic functions in the mitochondria, including inhibition of apoptosis via the PHB2- Hax-1 complex and regulation of the mitochondrial morphology.
Functions: apoptotic process; apoptotic mitochondrial changes
